Left side:
- (R,R)-2-(9Z-octadecenoyl)-sn-glycero-3-phospho-(2'-(9Z-octadecenoyl)-3'-sn-glycerol) [(R,R)-bis(2-oleoylglycero)-3-phosphate(1−)]: CHEBI:139228; formula C42H78O10P, charge -1; SMILES CCCCCCCC/C=C\CCCCCCCC(=O)O[C@H](CO)COP(=O)([O-])OC[C@@H](CO)OC(=O)CCCCCCC/C=C\CCCCCCCC
- H2O [water]: CHEBI:15377; formula H2O, charge 0; SMILES O
Right side:
- (R,R)-2-(9Z-octadecenoyl)-sn-glycero-3-phospho-(3'-sn-glycerol) [(R,R)-2-oleoylglycero-1-phospho-1'-glycerol(1−)]: CHEBI:139230; formula C24H46O9P, charge -1; SMILES CCCCCCCC/C=C\CCCCCCCC(=O)O[C@H](CO)COP(=O)([O-])OC[C@H](O)CO
- (9Z)-octadecenoate [oleate]: CHEBI:30823; formula C18H33O2, charge -1; SMILES CCCCCCCC/C=C\CCCCCCCC(=O)[O-]
- H(+) [hydron]: CHEBI:15378; formula H, charge 1; SMILES [H+]
Reaction SMILES (left to right): CCCCCCCC/C=C\CCCCCCCC(=O)O[C@H](CO)COP(=O)([O-])OC[C@@H](CO)OC(=O)CCCCCCC/C=C\CCCCCCCC.[H]O[H]>>CCCCCCCC/C=C\CCCCCCCC(=O)O[C@H](CO)COP(=O)([O-])OC[C@H](O)CO.CCCCCCCC/C=C\CCCCCCCC(=O)[O-].[H+]
Status: approved, chemically balanced.

Enzymes curated in Swiss-Prot (6 proteins, 5 organisms):
- Mus musculus (Mouse): Abhd6, Monoacylglycerol lipase ABHD6 (Q8R2Y0; physiological direction left-to-right; experimental; PMID:26491015)
- Bos taurus (Bovine): ABHD6, Monoacylglycerol lipase ABHD6 (Q1LZ86; physiological direction left-to-right; by similarity)
- Homo sapiens (Human): ABHD6, Monoacylglycerol lipase ABHD6 (Q9BV23; physiological direction left-to-right; by similarity)
- Rattus norvegicus (Rat): Abhd6, Monoacylglycerol lipase ABHD6 (Q5XI64; physiological direction left-to-right; by similarity)
- Xenopus laevis (African clawed frog): abhd6-a, Monoacylglycerol lipase abhd6-A (Q6GLL2; physiological direction left-to-right; by similarity); abhd6-b, Monoacylglycerol lipase abhd6-B (Q7SY73; physiological direction left-to-right; by similarity)

Literature: PMID:26491015

These participants make up RHEA:55804: (R,R)-2-(9Z-octadecenoyl)-sn-glycero-3-phospho-(2'-(9Z-octadecenoyl)-3'-sn-glycerol) + H2O = (R,R)-2-(9Z-octadecenoyl)-sn-glycero-3-phospho-(3'-sn-glycerol) + (9Z)-octadecenoate + H(+)
